Tipredane (USAN)
KEGG drug D06161

[Properties]
* Formula: C22H31FO2S2
* Exact mass: 410.1750
* Mol weight: 410.61

[Efficacy]
* Anti-inflammatory (topical)

[Targets]
* NR3C1 (GR)

[Pathways of the targets]
* Neuroactive ligand-receptor interaction (hsa04080)

[Classification]
* Target-based classification of drugs > Nuclear receptors > Estrogen like receptors > 3-Ketosteroid receptor > NR3C1 (GR)

[Comment]
* Adrenocortical steroid

[Cross-references]
* CAS: 85197-77-9
* PubChem: 47207819
* LigandBox: D06161
* NIKKAJI: J352.513I
